MNXR101290: reaction in the MetaNetX namespace

Reaction: UDP (MNXM1102128) + ((N-acetyl-D-glucosaminyl)4-(alpha-D-mannosyl)2-beta-D-mannosyl-diacetylchitobiosyl)-L-asparagine (protein) (MNXM9348) = UDP-N-acetyl-alpha-D-glucosamine (MNXM1104529) + N3rm2masn (MNXM163518)
Not balanced or not checked.
Compounds:
- UDP (MNXM1102128; chebi:58223), C9H11N2O12P2, charge -3, SMILES O=C1C=CN([C@@H]2O[C@H](COP(=O)([O-])OP(=O)([O-])[O-])[C@@H](O)[C@H]2O)C(=O)N1
- ((N-acetyl-D-glucosaminyl)4-(alpha-D-mannosyl)2-beta-D-mannosyl-diacetylchitobiosyl)-L-asparagine (protein) (MNXM9348; biggM:n4m2masn)
- UDP-N-acetyl-alpha-D-glucosamine (MNXM1104529; chebi:57705), C17H25N3O17P2, charge -2, SMILES CC(=O)N[C@H]1[C@@H](OP(=O)([O-])OP(=O)([O-])OC[C@H]2O[C@@H](N3C=CC(=O)NC3=O)[C@H](O)[C@@H]2O)O[C@H](CO)[C@@H](O)[C@@H]1O
- N3rm2masn (MNXM163518; biggM:n3rm2masn)

The same reaction in each source database:
- BiGG M13N4T2g: H+ + ((N-acetyl-D-glucosaminyl)4-(alpha-D-mannosyl)2-beta-D-mannosyl-diacetylchitobiosyl)-L-asparagine (protein) + UDP C9H11N2O12P2 = UDP-N-acetyl-D-glucosamine + N3rm2masn[g]
